oxoglutarate receptor
Class: G protein-coupled receptor
Family: Oxoglutarate receptor
Genes: human OXGR1; mouse Oxgr1; rat Oxgr1

Ligands:
Endogenous: α-ketoglutaric acid (agonist, full agonist; pEC50 3.3-4.5; human; PMID 15141213, 23396314)
[3H]LTE4 (agonist; pKd 8.6; mouse; PMID 23504326)